Probable 1-aminocyclopropane-1-carboxylate deaminase (gene (REFSEQ) 1-AMINOCYCLOPROPANE-1-CARBOXYLATE DEAMINASE, UniProt Q5KMX3, HMDBP12807); also called ACC deaminase, ACCD

Organism: Cryptococcus deneoformans JEC21
EC: 3.5.99.7
Specific function: Catalyzes a cyclopropane ring-opening reaction, the irreversible conversion of 1-aminocyclopropane-1-carboxylate (ACC) to ammonia and alpha-ketobutyrate.
Domains: PALP (PF00291)

Associated metabolites:
Cyclopropane

Pathways:
Cysteine and methionine metabolism (map00270)

Gene Ontology:
Biological process: amine catabolic process
Molecular function: pyridoxal phosphate binding; 1-aminocyclopropane-1-carboxylate deaminase activity

References:
PMID 15653466